Transcription factor: Foxo1 (forkhead box O1)
Species: Mus musculus
Database: TRRUST v2
Content: regulatory links found by sentence-based text mining and checked by hand

Activated targets (17):
- Adipoq (adiponectin, C1Q and collagen domain containing): PMID 17090532
- Adipor1 (adiponectin receptor 1): PMID 18789331
- Akt1 (Akt serine/threonine kinase 1): PMID 19944124
- Alpl (alkaline phosphatase, liver/bone/kidney): PMID 11786925
- Casp8 (caspase 8): PMID 15565601
- Ccl2 (C-C motif chemokine ligand 2): PMID 19026986
- Ccng2 (cyclin G2): PMID 14966295
- Cdkn1a (cyclin dependent kinase inhibitor 1A): PMID 23918930, 24769335
- Cdkn1b (cyclin dependent kinase inhibitor 1B): PMID 12904304
- Igfbp1 (insulin-like growth factor binding protein 1): PMID 12163409
- Ikzf1 (IKAROS family zinc finger 1): PMID 22291095
- Il7r (interleukin 7 receptor): PMID 19136962
- Lpl (lipoprotein lipase): PMID 12586369
- Myh7 (myosin, heavy polypeptide 7, cardiac muscle, beta): PMID 25477432
- Pdk4 (pyruvate dehydrogenase kinase, isoenzyme 4): PMID 17079227
- Pik3r1 (phosphoinositide-3-kinase regulatory subunit 1): PMID 19944124
- Sell (selectin, lymphocyte): PMID 20831893, 19136962

Repressed targets (14):
- Nos3 (nitric oxide synthase 3, endothelial cell): PMID 16100571
- Trib3 (tribbles pseudokinase 3): PMID 16906224
- Pck1 (phosphoenolpyruvate carboxykinase 1, cytosolic): PMID 16804074, 20421289, 20655898
- Ins2 (insulin II): PMID 21335550
- Gck (glucokinase): PMID 18805788
- Ccnd1 (cyclin D1): PMID 12391153
- Srebf1 (sterol regulatory element binding transcription factor 1): PMID 20868688, 22511764
- Ccnd2 (cyclin D2): PMID 12391153
- Pparg (peroxisome proliferator activated receptor gamma): PMID 19289458
- Egr1 (early growth response 1): PMID 22865884
- Fshb (follicle stimulating hormone beta): PMID 24065703
- Ostn (osteocrin): PMID 17950246
- Pdx1 (pancreatic and duodenal homeobox 1): PMID 12488434, 21335550, 16644672
- Bax (BCL2-associated X protein): PMID 15817464

Targets reported both ways (1):
- G6pc1 (glucose-6-phosphatase catalytic subunit 1): PMID 12507516, 18805788, 16804074, 12556524, 18847435, 20421289, 20655898, 16037130

Targets, direction not stated (17):
- Ccr2 (C-C motif chemokine receptor 2): PMID 22586579
- Apoc3 (apolipoprotein C-III): PMID 15546000, 20655898
- Trim63 (tripartite motif-containing 63): PMID 18612045
- Bcl2l11 (BCL2 like 11): PMID 16006742
- Ppargc1a (peroxisome proliferative activated receptor, gamma, coactivator 1 alpha): PMID 17390079
- Mmp13 (matrix metallopeptidase 13): PMID 21670150
- Bglap2 (bone gamma-carboxyglutamate protein 2): PMID 21471200
- Foxa2 (forkhead box A2): PMID 16644672
- Klf2 (Kruppel-like transcription factor 2 (lung)): PMID 19136962
- Lhb (luteinizing hormone beta): PMID 22865884
- Angpt2 (angiopoietin 2): PMID 25855898
- Runx2 (runt related transcription factor 2): PMID 20650891
- Foxp3 (forkhead box P3): PMID 23359506
- Ccl20 (C-C motif chemokine ligand 20): PMID 22240809
- Ccr7 (C-C motif chemokine receptor 7): PMID 19136962
- Edn1 (endothelin 1): PMID 19887561
- Fasl (Fas ligand): PMID 12560069, 16006742
